Ortholog: immediate early response 3-interacting protein 1
KEGG ortholog K22939
Symbol: IER3IP1, YOS1

[Diseases]
* Microcephaly syndrome (H02132)

[Functional classification]
* KEGG Orthology (KO) > Brite Hierarchies > Protein families: genetic information processing > Membrane trafficking
* Membrane trafficking > Endoplasmic reticulum (ER) - Golgi transport > Forward pathways > Rab associated proteins

[Genes in model organisms]
* Homo sapiens (human): IER3IP1
* Mus musculus (house mouse): Ier3ip1
* Drosophila melanogaster (fruit fly): CG32069
* Caenorhabditis elegans (nematode): W09G3.8
* Saccharomyces cerevisiae (budding yeast): YOS1
* Arabidopsis thaliana (thale cress): AT2G37975, AT3G54085
* Rattus norvegicus (rat): Ier3ip1
* Danio rerio (zebrafish): ier3ip1
* Schizosaccharomyces pombe (fission yeast): yos1
* Oryza sativa japonica (Japanese rice): 4332733, 9267898

[References]
* Yiu WH et al. Cloning and characterization of a novel endoplasmic reticulum localized G-patch domain protein, IER3IP1. Gene 337:37-44 (2004) doi:10.1016/j.gene.2004.04.033
* Heidtman M et al. Yos1p is a novel subunit of the Yip1p-Yif1p complex and is required for transport between the endoplasmic reticulum and the Golgi complex. Mol Biol Cell 16:1673-83 (2005) doi:10.1091/mbc.e04-10-0873
